MNXR132392: thermolysin

Reaction: L-Leucyl-L-alanine (MNXM1371085) + Benzyloxycarbonyl-Gly-Gly (MNXM167199) = Benzyloxycarbonyl-Gly-Gly-Leu-Ala (MNXM167200) + H2O (WATER)
Not balanced or not checked.
Compounds:
- L-Leucyl-L-alanine (MNXM1371085; sabiorkM:24771), C9H18N2O3, charge 0, SMILES CC(C)CC(N)C(O)=NC(C)C(=O)O
- Benzyloxycarbonyl-Gly-Gly (MNXM167199; sabiorkM:29519)
- Benzyloxycarbonyl-Gly-Gly-Leu-Ala (MNXM167200; sabiorkM:29520)
- H2O (WATER; mnx:WATER), H2O, charge 0, SMILES [H]O[H]
EC numbers: 3.4.24.27 (thermolysin)

The same reaction in each source database:
- SABIO-RK 13850: H2O + Benzyloxycarbonyl-Gly-Gly-Leu-Ala = Leu-Ala + Benzyloxycarbonyl-Gly-Gly
